EPHX1 (Homo sapiens): relations recorded in Comparative Toxicogenomics Database
This database curates links between chemicals and genes. Its gene-to-gene pairs are inferred by rule, often only because both genes are linked to the same chemical, so the cited papers may not show a direct effect.

EPHX1 catalyses a step that follows the step catalysed by CYP2C8 [PMID 15692831, 15915352]; CYP3A4 [PMID 12606595, 15692831, 15915352]; GSTT1 [PMID 10511268, 15935803].
EPHX1 catalyses a step that precedes the step catalysed by CYP2E1 [PMID 19131562, 21402133]; GSTT1 [PMID 19131562, 21402133].
EPHX1 changes the state of TP53 [PMID 15240786, 19131562, 21402133, 32886187].
EPHX1 controls consumption of 7,12-dimethyltetraphene [PMID 8961944]; acrylamide [PMID 21402133]; benzene [PMID 10511268, 17885617]; benzo[a]pyrene [PMID 8961944, 15298956]; benzo[c]phenanthrene [PMID 8961944]; carbamazepine-10,11-epoxide [PMID 15692831]; chrysene [PMID 8961944]; dibenz[a,h]anthracene [PMID 8961944]; nimesulide [PMID 26524229]; oxirane [PMID 11437638]; polycyclic arene [PMID 15917149]; styrene oxide [PMID 11076696, 12694745]; tetraphene [PMID 8961944].
EPHX1 controls production of Dihydroxycarbazepine [PMID 15692831]; muconic acid [PMID 10511268].
EPHX1 has its expression controlled by ESR1 [PMID 20383792]; FGF2 [PMID 37664457]; INS [PMID 28628672]; NFE2L2 [PMID 22036727, 24704207]; NOG [PMID 27188386]; TGFB1 [PMID 30165855].
EPHX1 is affected by 1,3,5-trimethylbenzene [PMID 33269480]; 17beta-estradiol [PMID 14699072, 30165855]; 2,3-dimethoxynaphthalene-1,4-dione [PMID 17547211]; 2,4,6-tribromophenol [PMID 31675489]; 2,8-bis-Trifluoromethyl-4-quinoline carboxylic acid [PMID 25313206]; 2-tert-butylhydroquinone [PMID 24704207]; 3-isobutyl-1-methyl-7H-xanthine [PMID 28628672]; 4,4'-sulfonyldiphenol [PMID 28628672]; 5-aza-2'-deoxycytidine [PMID 19194470]; 5-fluorouracil [PMID 15205334]; 8-Br-cAMP [PMID 22079614]; Aroclor 1254 [PMID 17851650, 18178546]; Arsenic Trioxide [PMID 17547211]; Bisphenol B [PMID 34186270]; CGP 52608 [PMID 28238834]; Copper [PMID 20931265]; Dasatinib [PMID 20579391]; Delta(9)-tetrahydrocannabinol [PMID 29691375]; Gold [PMID 36057382]; HT-2 toxin [PMID 22982764]; L-ascorbic acid [PMID 17639512]; N(alpha)-methyl-L-tryptophan [PMID 31054353]; N,N-diethyl-m-toluamide [PMID 27091632]; Resveratrol [PMID 11279601, 16484233, 18089832]; Silver [PMID 22036727, 27131904].
EPHX1 is affected by acrylamide [PMID 32763439]; aflatoxin B1 [PMID 27153756, 29327633, 30849473]; all-trans-retinoic acid [PMID 33167477]; antimonite [PMID 32076005]; aristolochic acid A [PMID 17483316, 33212167]; arsenite(3-) [PMID 32076005]; atazanavir sulfate [PMID 32152650]; atrazine [PMID 22378314, 25929836]; azathioprine [PMID 22623647]; benzene [PMID 17311802, 33269480]; benzo[a]pyrene [PMID 15735009, 16484233, 16545412, 19770486, 21569818, 21632981 and 7 more]; beta-naphthoflavone [PMID 22258563, 23994337]; bisphenol A [PMID 21786754, 24752506, 25181051, 27208089, 28628672, 29275510 and 5 more]; bisphenol F [PMID 28628672, 34186270]; butanal [PMID 26079696]; butyric acid [PMID 30439556]; carbamazepine [PMID 17112801, 17381134]; carmustine [PMID 15980968]; chenodeoxycholic acid [PMID 27174168, 32152650]; cisplatin [PMID 18246545, 21151649, 21382384, 27392435]; cobalt dichloride [PMID 19320972, 19376846]; colforsin daropate hydrochloride [PMID 20726872]; copper(II) oxide [PMID 32285662]; copper(II) sulfate [PMID 19549813]; cyclosporin A [PMID 20106945, 27989131, 32152650].
EPHX1 is affected by decabromodiphenyl ether [PMID 31675489]; deoxycholic acid [PMID 32152650]; dexamethasone [PMID 28628672]; dorsomorphin [PMID 27188386]; doxorubicin [PMID 15205334, 19915844, 21382384, 22016648, 29803840]; ethylparaben [PMID 37690743]; fulvestrant [PMID 31601247]; genistein [PMID 18847459]; glycochenodeoxycholic acid [PMID 32152650]; glycocholic acid [PMID 32152650]; glycodeoxycholic acid [PMID 32152650]; indometacin [PMID 28628672]; ivermectin [PMID 32959892]; lead(0) [PMID 28903495]; m-xylene [PMID 33269480]; medroxyprogesterone acetate [PMID 20383792]; naphthalene [PMID 20500019]; nefazodone [PMID 32152650]; nickel atom [PMID 25583101]; ochratoxin A [PMID 32905824]; paracetamol [PMID 22230336, 30723492, 33387578]; perfluorooctane-1-sulfonic acid [PMID 19162173, 20936131, 27153767, 32979393]; phenobarbital [PMID 11328961, 16940010, 17381134, 19159669, 19162173, 19482888 and 10 more]; phenols [PMID 23561572]; phenylmercury acetate [PMID 26272509, 27188386].
EPHX1 is affected by phorbol 13-acetate 12-myristate [PMID 24704207]; pimecrolimus [PMID 29356861]; quartz [PMID 27917503]; quercetin [PMID 17639512]; rifampicin [PMID 22258563, 25313206, 29356861]; silicon dioxide [PMID 25895662, 27917503]; silver molecular entity [PMID 29703973]; sodium arsenite [PMID 25493608]; sulforaphane [PMID 17942926, 24704207, 31838189]; sunitinib [PMID 31533062]; tamoxifen [PMID 14699072, 17555576]; thiosemicarbazone [PMID 20931265]; tris(2-butoxyethyl) phosphate [PMID 29024780]; valproic acid [PMID 20726872, 29154799, 29501571].
EPHX1 is in a complex with NFE2L2; RORA.